MicroRNA-Mediated Control of Inflammation and Tolerance in Pregnancy
MicroRNA-Mediated Control of Inflammation and Tolerance in Pregnancy. Ranjith Kamity, et al. Front Immunol. 2019;10:718. PMC6460512, F1

Hypothetical illustration showing LPS mediated inflammatory response, possible mechanism of anti-inflammatory miRNAs mediated endotoxin tolerance as well as packaging within extracellular vesicles (EVs; including exosomes and microvesicles) in a placental trophoblast. The initial LPS dose stimulates TLR4 pathway in the placental trophoblast to prompt the initial inflammatory response, while also upregulating miRNA transcription. The miRNAs are either found freely in the cytoplasm and released outside the cells, or selectively packaged into extracellular vesicles by various mechanisms. Exosomes are formed intraluminally in the endosomal system within multivesicular bodies (MVB) while microvesicles are secreted by membrane derived vesicle formation. They are selectively packaged with nucleic acids (DNAs, mRNAs, miRNAs), proteins, lipids and carbohydrates, specific to the cell of origin and the intended target. The EVs and free miRNAs are transported to the target cell via the extracellular space.

Candidate Homo sapiens genes, from OCR of the figure and alias matching: NECTIN1, NR1I2, ATP6AP2, TLR4, IRF6, MYD88, IRAK1, NFKB1, TNF
